# ATP10B-CDC50A P4-ATPase complex
Type: complex
Organism: Homo sapiens
Identifier: SIGNOR-C678
Members: ATP10B, TMEM30A

Curated causal relations that act on it:
ATP10B (Phospholipid-transporting ATPase VB) is a component of ATP10B-CDC50A P4-ATPase complex (complex).
  Evidence (PMID 30509129; Homo sapiens): P4-ATPases, a subfamily of the P-type ATPase super-family, are conserved in all eukaryotes (Table 1) (33, 34). P4-ATPases form heteromeric complexes with members of the CDC50 protein family. CDC50 proteins are reminiscent of the β-subunit of oligomeric P2C-ATPases such as Na+/K+ and H+/K+ pumps, another subfamily of the P-type ATPase superfamily (Fig. 1) (18, 35–38). Most human P4-ATPases form heterodimers with CDC50 proteins, which contain 2 transmembrane (TM) segments and a glycosylated exoplasmic domain (Fig. 1) (25, 29, 37, 39–41). Mammalian CDC50A and CDC50B seem to be expressed in many tissues, whereas CDC50C is specifically expressed in spermatocytes and spermatids

TMEM30A (Cell cycle control protein 50A) is a component of ATP10B-CDC50A P4-ATPase complex (complex).
  Evidence (PMID 30509129; Homo sapiens): P4-ATPases, a subfamily of the P-type ATPase super-family, are conserved in all eukaryotes (Table 1) (33, 34). P4-ATPases form heteromeric complexes with members of the CDC50 protein family. CDC50 proteins are reminiscent of the β-subunit of oligomeric P2C-ATPases such as Na+/K+ and H+/K+ pumps, another subfamily of the P-type ATPase superfamily (Fig. 1) (18, 35–38). Most human P4-ATPases form heterodimers with CDC50 proteins, which contain 2 transmembrane (TM) segments and a glycosylated exoplasmic domain (Fig. 1) (25, 29, 37, 39–41). Mammalian CDC50A and CDC50B seem to be expressed in many tissues, whereas CDC50C is specifically expressed in spermatocytes and spermatids